Pathway: methanogenesis from CO(2)
Organism: Methanothermobacter marburgensis (strain ATCC BAA-927 / DSM 2133 / JCM 14651 / NBRC 100331 / OCM 82 / Marburg) (Methanobacterium thermoautotrophicum)

Class: One-carbon metabolism

Sub-pathway: 5,10-methenyl-5,6,7,8-tetrahydromethanopterin from CO(2)
Step 1 of 3: Molybdenum-containing formylmethanofuran dehydrogenase 1 subunit C, gene fmdC (MTBMA_c13060), UniProt P61937, EC 1.2.7.12
  N-formylmethanofuran + 2 oxidized [2Fe-2S]-[ferredoxin] + H2O = methanofuran + 2 reduced [2Fe-2S]-[ferredoxin] + CO2 + H(+) [RHEA:19841]
  Regulation: Inactivated by cyanide.
Step 1 of 3: Tungsten-containing formylmethanofuran dehydrogenase 2 subunit C, gene fwdC (MTBMA_c01440), UniProt Q59579, EC 1.2.7.12
  N-formylmethanofuran + 2 oxidized [2Fe-2S]-[ferredoxin] + H2O = methanofuran + 2 reduced [2Fe-2S]-[ferredoxin] + CO2 + H(+) [RHEA:19841]
  Function: Catalyzes the reversible oxidation of CO(2) and methanofuran (MFR) to N-formylmethanofuran (CHO-MFR). Can only oxidize formylmethanofuran. This enzyme is oxygen-labile.
Step 3 of 3: Methenyltetrahydromethanopterin cyclohydrolase, gene mch (MTBMA_c11690), UniProt P51616, EC 3.5.4.27
  5,10-methenyl-5,6,7,8-tetrahydromethanopterin + H2O = N(5)-formyl-5,6,7,8-tetrahydromethanopterin + H(+) [RHEA:19053]
  Location: Cytoplasm
  Function: Catalyzes the reversible interconversion of 5-formyl-H(4)MPT to methenyl-H(4)MPT(+).

Sub-pathway: 5,10-methylene-5,6,7,8-tetrahydromethanopterin from 5,10-methenyl-5,6,7,8-tetrahydromethanopterin (coenzyme F420 route)
Step 1 of 1: F420-dependent methylenetetrahydromethanopterin dehydrogenase, gene mtd (MTBMA_c00500), UniProt P55300, EC 1.5.98.1
  5,10-methylenetetrahydromethanopterin + oxidized coenzyme F420-(gamma-L-Glu)(n) + 2 H(+) => 5,10-methenyl-5,6,7,8-tetrahydromethanopterin + reduced coenzyme F420-(gamma-L-Glu)(n) [RHEA:16721] PMID:1765081, PMID:7852356
  Regulation: Activity requires salt; 100 mM sodium or potassium salts of chloride, phosphate or sulfate are equally effective. Not inactivated by O(2). Inhibited by hydrogen-producing 5,10-methenyltetrahydromethanopterin hydrogenase which has a higher affinity for their shared substrate (PubMed:1765081). Enzyme is O(2)-stable and strictly dependent on coenzyme F420 (PubMed:7852356).
  Function: Catalyzes the reversible reduction of methenyl-H(4)MPT(+) to methylene-H(4)MPT.
  Evidence for the pathway: experimental (PMID:1765081, PMID:7852356)

Sub-pathway: 5,10-methylene-5,6,7,8-tetrahydromethanopterin from 5,10-methenyl-5,6,7,8-tetrahydromethanopterin (hydrogen route)
Step 1 of 1: 5,10-methenyltetrahydromethanopterin hydrogenase, gene hmd (MTBMA_c15260), UniProt P32440, EC 1.12.98.2
  5,10-methenyl-5,6,7,8-tetrahydromethanopterin + H2 <=> 5,10-methylenetetrahydromethanopterin + H(+) [RHEA:20017] PMID:1521540, PMID:1765081
  Regulation: Activity requires salt; 100 mM sodium or potassium salts of chloride, phosphate or sulfate are equally effective. Inactivated by O(2).
  Function: Catalyzes the reversible reduction of methenyl-H(4)MPT(+) to methylene-H(4)MPT.
  Evidence for the pathway: experimental (PMID:1521540, PMID:1765081)

Sub-pathway: methyl-coenzyme M from 5,10-methylene-5,6,7,8-tetrahydromethanopterin
Step 1 of 2: 5,10-methylenetetrahydromethanopterin reductase, gene mer (MTBMA_c03270), UniProt Q50744, EC 1.5.98.2
  5-methyl-5,6,7,8-tetrahydromethanopterin + oxidized coenzyme F420-(gamma-L-Glu)(n) + H(+) = 5,10-methylenetetrahydromethanopterin + reduced coenzyme F420-(gamma-L-Glu)(n) [RHEA:21144] PMID:2379499
  Location: Cytoplasm
  Function: Catalyzes the reversible reduction of methylene-H(4)MPT to methyl-H(4)MPT.
  Evidence for the pathway: experimental (PMID:2379499)
Step 2 of 2: Tetrahydromethanopterin S-methyltransferase subunit A 1, gene mtrA1 (MTBMA_c15430), UniProt P80184, EC 7.2.1.4
  5-methyl-5,6,7,8-tetrahydromethanopterin + coenzyme M + 2 Na(+)(in) = 5,6,7,8-tetrahydromethanopterin + methyl-coenzyme M + 2 Na(+)(out) [RHEA:53492] PMID:8477726
  Cofactors: 5-hydroxybenzimidazolylcob(I)amide
  Location: Cell membrane; Single-pass membrane protein
  Evidence for the pathway: by sequence model
Step 2 of 2: Tetrahydromethanopterin S-methyltransferase subunit A 2, gene mtrA2 (MTBMA_c14500), UniProt D9PXT1, EC 7.2.1.4
  5-methyl-5,6,7,8-tetrahydromethanopterin + coenzyme M + 2 Na(+)(in) = 5,6,7,8-tetrahydromethanopterin + methyl-coenzyme M + 2 Na(+)(out) [RHEA:53492]
  Cofactors: 5-hydroxybenzimidazolylcob(I)amide
  Location: Cell membrane; Single-pass membrane protein
  Function: Part of a complex that catalyzes the formation of methyl-coenzyme M and tetrahydromethanopterin from coenzyme M and methyl-tetrahydromethanopterin. This is an energy-conserving, sodium-ion translocating step.
  Evidence for the pathway: by sequence model
Step 2 of 2: Tetrahydromethanopterin S-methyltransferase subunit B, gene mtrB (MTBMA_c15440), UniProt Q59584, EC 7.2.1.4
  5-methyl-5,6,7,8-tetrahydromethanopterin + coenzyme M + 2 Na(+)(in) = 5,6,7,8-tetrahydromethanopterin + methyl-coenzyme M + 2 Na(+)(out) [RHEA:53492] PMID:8477726
  Location: Cell membrane; Single-pass membrane protein
Step 2 of 2: Tetrahydromethanopterin S-methyltransferase subunit C, gene mtrC (MTBMA_c15450), UniProt P80185, EC 7.2.1.4
  5-methyl-5,6,7,8-tetrahydromethanopterin + coenzyme M + 2 Na(+)(in) = 5,6,7,8-tetrahydromethanopterin + methyl-coenzyme M + 2 Na(+)(out) [RHEA:53492] PMID:8477726
  Location: Cell membrane; Multi-pass membrane protein
  Function: Part of a complex that catalyzes the formation of methyl-coenzyme M and tetrahydromethanopterin from coenzyme M and methyl-tetrahydromethanopterin. This is an energy-conserving, sodium-ion translocating step.
Step 2 of 2: Tetrahydromethanopterin S-methyltransferase subunit D, gene mtrD (MTBMA_c15460), UniProt P80183, EC 7.2.1.4
  5-methyl-5,6,7,8-tetrahydromethanopterin + coenzyme M + 2 Na(+)(in) = 5,6,7,8-tetrahydromethanopterin + methyl-coenzyme M + 2 Na(+)(out) [RHEA:53492] PMID:8477726
  Location: Cell membrane; Multi-pass membrane protein
  Function: Part of a complex that catalyzes the formation of methyl-coenzyme M and tetrahydromethanopterin from coenzyme M and methyl-tetrahydromethanopterin. This is an energy-conserving, sodium-ion translocating step.
Step 2 of 2: Tetrahydromethanopterin S-methyltransferase subunit E, gene mtrE (MTBMA_c15470), UniProt P80186, EC 7.2.1.4
  5-methyl-5,6,7,8-tetrahydromethanopterin + coenzyme M + 2 Na(+)(in) = 5,6,7,8-tetrahydromethanopterin + methyl-coenzyme M + 2 Na(+)(out) [RHEA:53492] PMID:8477726
  Location: Cell membrane; Multi-pass membrane protein
  Function: Part of a complex that catalyzes the formation of methyl-coenzyme M and tetrahydromethanopterin from coenzyme M and methyl-tetrahydromethanopterin. This is an energy-conserving, sodium-ion translocating step.
Step 2 of 2: Tetrahydromethanopterin S-methyltransferase subunit F, gene mtrF (MTBMA_c15420), UniProt Q50773, EC 7.2.1.4
  5-methyl-5,6,7,8-tetrahydromethanopterin + coenzyme M + 2 Na(+)(in) = 5,6,7,8-tetrahydromethanopterin + methyl-coenzyme M + 2 Na(+)(out) [RHEA:53492] PMID:8477726
  Location: Cell membrane; Single-pass membrane protein
  Function: Part of a complex that catalyzes the formation of methyl-coenzyme M and tetrahydromethanopterin from coenzyme M and methyl-tetrahydromethanopterin. This is an energy-conserving, sodium-ion translocating step.
Step 2 of 2: Tetrahydromethanopterin S-methyltransferase subunit G, gene mtrG (MTBMA_c15410), UniProt Q50774, EC 7.2.1.4
  5-methyl-5,6,7,8-tetrahydromethanopterin + coenzyme M + 2 Na(+)(in) = 5,6,7,8-tetrahydromethanopterin + methyl-coenzyme M + 2 Na(+)(out) [RHEA:53492] PMID:8477726
  Location: Cell membrane; Single-pass membrane protein
Step 2 of 2: Tetrahydromethanopterin S-methyltransferase subunit H, gene mtrH (MTBMA_c15400), UniProt P80187, EC 7.2.1.4
  5-methyl-5,6,7,8-tetrahydromethanopterin + coenzyme M + 2 Na(+)(in) = 5,6,7,8-tetrahydromethanopterin + methyl-coenzyme M + 2 Na(+)(out) [RHEA:53492] PMID:8477726
